Organism: Homo sapiens

Steps in order:

Reaction 1: CSNK2-mediated phosphorylation of DVL
Reaction: DVL + ATP -> ADP + p-DVL
Takes place in: cytosol
Catalyst: Casein kinase II, protein serine/threonine kinase activity (EC 2.7.11.-)
DVL proteins from Drosophila, Xenopus, mouse and human cells have been shown to be phosphorylated, however the role of phosphorylation remains incompletely understood (Willert et al, 1997; Semenov and Synder, 1997; Yanagawa et al, 1995; Rothbächer et al, 2000). CSNK2 was identified as a DVL-associated kinase in Drosophila cells, and was shown to mediate the phosphorylation of serine and threonine residues in vitro (Willert et al, 1997). CSNK2-mediated phosphorylation of DVL may be constitutive, as DVL exists as a phosphoprotein even in the absence of WNT signaling (Bernatik et al, 2011). The association between DVL and CSNK2 may be enhanced upon WNT signaling, leading to increased levels of DVL phosphorylation (Willert et al, 2007).
Where:
  DVL = any of DVL1, DVL2, DVL3
  p-DVL = any of p-S-DVL1, p-DVL2, p-DVL3
  p-S-DVL1: with O-phospho-L-serine
  p-DVL2: with phosphorylated residue
  p-DVL3: with phosphorylated residue
  Casein kinase II = complex of 2 CSNK2B, 2 CSNK2(A1:A1/A1:A2/A2:A2)
  CSNK2(A1:A1/A1:A2/A2:A2) = any of CSNK2A1 dimer, CSNK2A2 dimer, CSNK2A1:CSNK2A2
  CSNK2A1 dimer = complex of 2 CSNK2A1
  CSNK2A2 dimer = complex of 2 CSNK2A2
  CSNK2A1:CSNK2A2 = complex of CSNK2A2, CSNK2A1
PMID: 21285348, 9214626, 10698942, 9192851, 7744250
Next: step 2

Reaction 2: WNT signaling stimulates CSNK1-dependent phosphorylation of DVL
Reaction: p-DVL + ATP -> pp-DVL + ADP
Takes place in: cytosol
Catalyst: CSNK1E, protein serine/threonine kinase activity (EC 2.7.11.-)
CSNK1E and DVL physically interact in vivo and CSNK1E phosphorylates DVL in response to WNT signaling (Peters et al, 1999; Sakanaka et al, 1999; Kishida et al, 2001; Gao et al, 2002; Hino et al, 2003; Klimowski et al, 2006; Bernatik et al, 2011). Phosphorylation by CSNK1E in the PDZ domain of DVL appears to be required for the recruitment of AXIN and the subsequent phosphorylation of LRP6 (Bernatik et al, 2011).
Where:
  pp-DVL = any of pp-DVL1, pp-DVL2, pp-DVL3
  pp-DVL1: with 2 x phosphorylated residue
  pp-DVL2: with 2 x phosphorylated residue
  pp-DVL3: with 2 x phosphorylated residue
PMID: 10535959, 21285348, 10517632, 11818547, 11425858, 16965538, 12556519
Next: step 3
Leads on, in another pathway, to: FZD recruits DVL to the receptor complex

Reaction 3: Phosphorylated DVL recruits PIP5K1B to the plasma membrane
Reaction: pp-DVL + PIP5K1B -> ppDVL:PIP5K1B
Takes place in: cytosol
DVL1 and 3 have been shown to co-immunoprecipitate with PIP5KB in HEK293 cells. This interaction is mediated by the N-terminal half of the kinase and the PDZ and DIX domain of DVL and recruits PIPK5B to the receptor complex. The interaction of DVL and PIP5KB is required for the WNT3A-dependent phosphorylation of LRP6 at serine 1490 and threonine 1479, as well as and the subsequent formation of the signalosome and recruitment of AXIN (Pan et al, 2008).
Where:
  ppDVL:PIP5K1B = complex of pp-DVL, PIP5K1B
PMID: 18772438
Next: step 4

Reaction 4: DVL-associated PIP5K1B phosphorylates PI4P to PI(4,5)P2
Reaction: PI4P [plasma membrane] + ATP [cytosol] -> ADP [cytosol] + PIP2 [plasma membrane]
Catalyst: ppDVL:PIP5K1B [cytosol], 1-phosphatidylinositol-4-phosphate 5-kinase activity (EC 2.7.1.68)
Stimulation of the WNT pathway controls the activity of PIP5KB in a FZD- and DVL-dependent manner (Pan et al, 2008; Bilic et al, 2007; Cong et al, 2004; Qin et al, 2009). Activation of PIP5KB results in the formation of PI(4,5)P2 at the plasma membrane, which is required through an unclear mechanism for the phosphorylation of LRP6 at serine 1490, LRP6 aggregation into 'signalosomes' and LRP6 phosphorylation at threonine 1479. These events are required for the recruitment of AXIN to the plasma membrane (Pan et al, 2008; Qin et al, 2009).
Where:
  PI4P = 1-phosphatidyl-1D-myo-inositol 4-phosphate
  PIP2 = 1-phosphatidyl-1D-myo-inositol 4,5-bisphosphate(5-)
PMID: 19561074, 15459103, 18772438, 17569865

Members (8): CSNK1E, CSNK2A1, CSNK2A2, CSNK2B, DVL1, DVL2, DVL3, PIP5K1B

Pathway: WNT mediated activation of DVL
Reactome R-HSA-201688

Parent pathway: TCF dependent signaling in response to WNT

The three human Dishevelled (DVL) proteins play a central and overlapping role in the transduction of the WNT signaling cascade (Lee et al, 2008; reviewed in Gao and Chen 2010). DVL activity is regulated by phosphorylation, although the details are not completely worked out. DVL likely exists as a phosphoprotein even in the absence of WNT stimulation, and is further phosphorylated upon ligand binding. Casein kinase 1epsilon (CSNK1E), casein kinase 2 (CSNK2) and PAR1 have all been reported to phosphorylate DVL (Willert et al, 1997; Sun et al, 2001; Cong et al, 2004; Ossipova et al, 2005). Upon pathway activation, phosphorylated DVL translocates to the plasma membrane through an interaction between the DVL PDZ domain and the FZD KTxxxW motif (Wong et al, 2003; Umbhauer et al, 2000; Kikuchi et al, 2011). At the plasma membrane, DVL is believed to oligomerize through its DIX domain, providing a platform for AXIN recruitment; recruitment of AXIN is also facilitated by interaction with LRP (Schwarz-Romond et al, 2007; Mao et al, 2001). DVL interacts with phosphatidylinositol-4-kinase type II (PI4KII) and phophatidylinositol-4-phosphate 5-kinase type I (PIP5KI) to promote formation of phosphatidylinositol 4,5-bisphosphate (PI(4,5)P2) in the membrane, which is required for the clustering and phosphorylation of LRP6 and the recruitment of AXIN (Pan et al, 2008; Qin et al, 2009).
PMID: 19561074, 20006983, 10990458, 22017973, 15935773, 14636582, 18093802, 11336703, 11433294, 9214626, 15459103, 18772438, 17529994